Piroxicam Action Pathway
Source: PathBank, through Pathway Commons. Organism: Homo sapiens.
Genes (29): AKR1C3, ALOX12, ALOX12B, ALOX15, ALOX15B, ALOX5, CBR1, CYP2B6, CYP2C8, CYP2E1, CYP2J2, CYP2U1, CYP4A11, CYP4F2, CYP4F3, CYP4F8, EPHX2, GGT1, GPX1, LTA4H, LTC4S, PLA2G4B, PRXL2B, PTGDS, PTGES, PTGIS, PTGS1, PTGS2, TBXAS1
Small molecules (65): (5Z,11Z,14Z)-8,9-dihydroxyicosatrienoic acid; (5Z,8Z,11Z)-14,15-dihydroxyicosatrienoic acid; (5Z,8Z,14Z)-11,12-dihydroxyicosatrienoic acid; 1-myristoyl-sn-glycero-3-phosphocholine; 11,12,15-THETA; 11,12-EET; 11,14,15-trihydroxy-(5Z,8Z,12E)-icosatrienoic acid; 11-dehydro-thromboxane B2; 11-epi-prostaglandin F2alpha; 11H-14,15-EETA; 12(R)-HETE; 12(R)-HPETE; 12(S)-HETE; 12(S)-HPETE; 12-dehydro-leukotriene B4; 12-oxo-ETE; 13,14-dihydro-Delta(12)-prostaglandin J2; 14,15-EET; 15(S)-HETE; 15(S)-HPETE; 15-deoxy-Delta(12,14)-prostaglandin J2; 15H-11,12-EETA; 16(R)-HETE; 19(S)-HETE; 2,3-dinor-8-epi-prostaglandin F1alpha; 2,3-dinor-8-epi-prostaglandin F2alpha; 20-HETE; 20-hydroxy-20-oxoleukotriene B4; 20-hydroxy-leukotriene B4; 5(S)-HETE; 5,6-DHET; 5,6-EET; 5,6-Ep-15S-HETE; 5-HPETE; 5-oxo-ETE; 6-oxoprostaglandin E1; 6-oxoprostaglandin F1alpha; 8(S)-HETE; 8(S)-HPETE; 8,9-EET; 8beta-prostane; L-glutamic acid; Lecithin; PC(14:0/20:4(5Z,8Z,11Z,14Z)); arachidonic acid; dioxygen; glutathione; glutathione disulfide; leukotriene A4; leukotriene B4; leukotriene C4; leukotriene D4; prostaglandin A2; prostaglandin B2; prostaglandin C2; prostaglandin D2; prostaglandin E2; prostaglandin F2alpha; prostaglandin G2; prostaglandin H2; prostaglandin I2; prostaglandin J2; thromboxane A2; thromboxane B2; water
Pathway Commons derived these pairs by rule from the database's reactions. Any PMIDs belong to those reactions, and may not test the pair.

Relations between its molecules:
- ALOX15 catalyses a step that precedes the step catalysed by GPX1 [PMID 1662607, 2217179, 2318885, 2377602, 2501828, 6816802 and 6 more].
- ALOX5 catalyses a step that precedes the step catalysed by GPX1 [PMID 3006030, 3118366, 3164719, 6816802, 8428933, 10549853 and 3 more]; LTA4H [PMID 1897988, 2995393, 3006030, 3118366, 3164719, 6322165 and 13 more].
- PLA2G4B catalyses a step that precedes the step catalysed by ALOX12, ALOX15, ALOX15B, ALOX5.
- PTGDS catalyses a step that precedes the step catalysed by AKR1C3 [PMID 8093029].
- PTGS1 catalyses a step that precedes the step catalysed by PTGES [PMID 1907252, 10922363, 11847219, 14511332]; PTGIS [PMID 1380156, 1907252, 2120373, 2491846, 4514999, 7947975 and 4 more]; PTGS2 [PMID 1380156, 4514999, 4521806, 4776443, 7947975, 9139685 and 9 more]; TBXAS1 [PMID 945611, 1380156, 1907252, 4514999, 7925341, 7947975 and 4 more].
- PTGS2 catalyses a step that precedes the step catalysed by PTGES [PMID 1907252, 10922363, 11847219, 14511332, 16373578]; PTGIS [PMID 1380156, 1907252, 2120373, 2491846, 4514999, 7947975 and 5 more]; PTGS1 [PMID 1380156, 4514999, 4521806, 4776443, 7947975, 9139685]; TBXAS1 [PMID 945611, 1380156, 4514999, 7925341, 7947975, 9139685 and 4 more].
- 5-HPETE is consumed under control of ALOX5, GPX1.
- Each of Lecithin, PC(14:0/20:4(5Z,8Z,11Z,14Z)), 1-myristoyl-sn-glycero-3-phosphocholine is consumed under control of PLA2G4B.
- 11,12-EET is consumed under control of EPHX2.
- dioxygen is consumed under control of CYP2U1, CYP4A11, CYP4F8.
- prostaglandin E2 is consumed under control of CBR1 [PMID 7005231, 18493841].
- prostaglandin H2 is consumed under control of PRXL2B [PMID 18006499, 20950588]; PTGDS [PMID 20667974]; PTGES [PMID 10922363, 12835322, 18682561]; PTGIS [PMID 15115769, 17641676]; TBXAS1 [PMID 7925341, 11297515, 11465543, 18264100].
- prostaglandin D2 is consumed under control of AKR1C3 [PMID 3862115, 15047184, 19010312, 19997560, 20036328].
- 15(S)-HPETE is consumed under control of CYP2C8; GPX1 [PMID 2501828].
- leukotriene B4 is consumed under control of CYP4F2 [PMID 9539102, 9799565].
- leukotriene A4 is consumed under control of LTA4H [PMID 2995393, 6490615]; LTC4S [PMID 7937884, 8052639].
- arachidonic acid is consumed under control of ALOX12B [PMID 30258081]; ALOX12 [PMID 17027136]; ALOX15B, CYP2E1, CYP2J2, CYP2U1, CYP4F8, PLA2G4B; ALOX15 [PMID 8305483, 23872364]; ALOX5 [PMID 18295198, 18951527, 30258081]; CYP2B6, CYP2C8 [PMID 12675279]; CYP4A11, CYP4F3 [PMID 30259074]; PTGS1 [PMID 9266823, 10718109, 12538810, 12545150, 16141368, 20933508]; PTGS2 [PMID 8621535, 9266823, 10718109, 12538810, 18297109, 21857970 and 1 more].
- glutathione is consumed under control of GPX1 [PMID 10833429, 10919671, 12398934, 12829378, 23152058, 25047527]; LTC4S.
- leukotriene C4 is consumed under control of GGT1 [PMID 6122208, 21447318].
- prostaglandin G2 is consumed under control of PTGS1, PTGS2 [PMID 1380156, 4514999, 7947975, 9139685].
- Each of 11H-14,15-EETA, 15H-11,12-EETA is consumed under control of CYP2C8.
- Each of 14,15-EET, 5,6-EET, 8,9-EET is consumed under control of EPHX2 [PMID 12468260, 15096040].
- 5-HPETE is used to produce 5(S)-HETE, glutathione disulfide, leukotriene A4.
- Each of Lecithin, PC(14:0/20:4(5Z,8Z,11Z,14Z)) is used to produce 1-myristoyl-sn-glycero-3-phosphocholine, arachidonic acid.
- 11,12-EET is used to produce (5Z,8Z,14Z)-11,12-dihydroxyicosatrienoic acid.
- dioxygen is used to produce 20-HETE, water.
- prostaglandin E2 is used to produce prostaglandin F2alpha [PMID 7005231, 18493841]; prostaglandin A2 [PMID 2717650, 5903721].
- prostaglandin I2 is used to produce 6-oxoprostaglandin F1alpha [PMID 15115769].
- prostaglandin H2 is used to produce prostaglandin E2 [PMID 10922363, 12835322, 18682561]; prostaglandin I2 [PMID 15115769, 17641676]; prostaglandin F2alpha [PMID 10622721, 14979715, 16475787, 18006499, 20950588]; prostaglandin D2 [PMID 11672424, 12627223, 20667974]; thromboxane A2 [PMID 7925341, 11465543].
- prostaglandin D2 is used to produce prostaglandin J2 [PMID 11907120]; 11-epi-prostaglandin F2alpha [PMID 3862115, 15047184].
- 12(S)-HPETE is used to produce 12(S)-HETE [PMID 6816802, 8428933, 11115402]; 12-oxo-ETE.
- thromboxane A2 is used to produce thromboxane B2 [PMID 1059088, 11297515].
- 15(S)-HPETE is used to produce 15(S)-HETE [PMID 2501828]; 11H-14,15-EETA, 15H-11,12-EETA, 5,6-Ep-15S-HETE, glutathione disulfide.
- 20-hydroxy-leukotriene B4 is used to produce 20-hydroxy-20-oxoleukotriene B4.
- leukotriene B4 is used to produce 20-hydroxy-leukotriene B4 [PMID 9539102, 9799565]; 12-dehydro-leukotriene B4 [PMID 8394361, 8576264, 9461497].
- leukotriene A4 is used to produce leukotriene B4 [PMID 2995393, 6490615]; leukotriene C4 [PMID 7937884, 8052639].
- arachidonic acid is used to produce 11,12-EET, 12(R)-HPETE, 12(S)-HPETE, 14,15-EET, 15(S)-HPETE, 16(R)-HETE, 19(S)-HETE, 20-HETE, 5,6-EET, 5-HPETE, 8(S)-HPETE, 8,9-EET, 8beta-prostane, Lecithin, PC(14:0/20:4(5Z,8Z,11Z,14Z)), prostaglandin G2, water.
- glutathione is used to produce 15(S)-HETE, 5(S)-HETE, glutathione disulfide, leukotriene C4.
- leukotriene C4 is used to produce L-glutamic acid; leukotriene D4 [PMID 6122208, 21447318].
- prostaglandin J2 is used to produce 13,14-dihydro-Delta(12)-prostaglandin J2 [PMID 11907120].
- prostaglandin C2 is used to produce prostaglandin B2 [PMID 234423, 11301410].
- prostaglandin G2 is used to produce prostaglandin H2 [PMID 1380156, 4514999, 7947975, 9139685].
- prostaglandin A2 is used to produce prostaglandin C2 [PMID 234423, 11301410].
- 13,14-dihydro-Delta(12)-prostaglandin J2 is used to produce 15-deoxy-Delta(12,14)-prostaglandin J2 [PMID 11907120].
- 6-oxoprostaglandin F1alpha is used to produce 6-oxoprostaglandin E1.
- 5(S)-HETE is used to produce 5-oxo-ETE [PMID 1326548].
- thromboxane B2 is used to produce 11-dehydro-thromboxane B2 [PMID 3461463, 3823488, 8200461].
- 8beta-prostane is used to produce 2,3-dinor-8-epi-prostaglandin F1alpha, 2,3-dinor-8-epi-prostaglandin F2alpha.
- 11H-14,15-EETA is used to produce 11,14,15-trihydroxy-(5Z,8Z,12E)-icosatrienoic acid.
- 12(R)-HPETE is used to produce 12(R)-HETE [PMID 6816802, 8428933, 11115402].
- 14,15-EET is used to produce (5Z,8Z,11Z)-14,15-dihydroxyicosatrienoic acid [PMID 12468260, 15096040].
- 15H-11,12-EETA is used to produce 11,12,15-THETA.
- 5,6-EET is used to produce 5,6-DHET [PMID 12468260, 15096040].
- 8(S)-HPETE is used to produce 8(S)-HETE.
- 8,9-EET is used to produce (5Z,11Z,14Z)-8,9-dihydroxyicosatrienoic acid [PMID 12468260, 15096040].
- 5,6-Ep-15S-HETE is used to produce leukotriene A4.
- 1-myristoyl-sn-glycero-3-phosphocholine is used to produce Lecithin, PC(14:0/20:4(5Z,8Z,11Z,14Z)).
- AKR1C3 controls production of 11-epi-prostaglandin F2alpha [PMID 3862115, 15047184].
- ALOX12 controls production of 12(S)-HPETE [PMID 2217179, 2318885, 2377602, 8334154].
- ALOX12B controls production of 12(R)-HPETE [PMID 9618483].
- ALOX15 controls production of 15(S)-HPETE [PMID 1662607, 8334154, 11839751, 17662651, 18570379].
- ALOX15B controls production of 8(S)-HPETE.
- ALOX5 controls production of 5-HPETE; leukotriene A4 [PMID 3006030, 3118366, 3164719].
- CBR1 controls production of prostaglandin F2alpha [PMID 7005231, 18493841].
- CYP2B6 controls production of 11,12-EET [PMID 8651708]; 14,15-EET, 5,6-EET, 8,9-EET [PMID 8631948, 8651708, 8913342, 11451964].
- CYP2C8 controls production of 11,12,15-THETA, 11,14,15-trihydroxy-(5Z,8Z,12E)-icosatrienoic acid, 11H-14,15-EETA, 15H-11,12-EETA, 16(R)-HETE.
- Each of CYP2E1, CYP2J2 controls production of 19(S)-HETE.
- CYP2U1 controls production of 19(S)-HETE, water; 20-HETE [PMID 9618440, 12432928, 14660610, 15258110, 15611369].
- CYP4A11 controls production of water; 20-HETE [PMID 9618440, 12432928, 14660610, 15258110, 15611369, 30259074].
- CYP4F2 controls production of 20-hydroxy-leukotriene B4 [PMID 9539102, 9799565].
- CYP4F3 controls production of 20-HETE [PMID 30259074].
- CYP4F8 controls production of 20-HETE, water.
- EPHX2 controls production of (5Z,11Z,14Z)-8,9-dihydroxyicosatrienoic acid, (5Z,8Z,11Z)-14,15-dihydroxyicosatrienoic acid, (5Z,8Z,14Z)-11,12-dihydroxyicosatrienoic acid, 5,6-DHET [PMID 12468260, 15096040].
- GGT1 controls production of L-glutamic acid; leukotriene D4 [PMID 6122208, 21447318].
- GPX1 controls production of 15(S)-HETE [PMID 2501828]; glutathione disulfide; 5(S)-HETE [PMID 6816802, 8428933, 10549853, 11115402].
- LTA4H controls production of leukotriene B4 [PMID 2827578, 2995393, 6490615, 17371808, 20840853].
- LTC4S controls production of leukotriene C4 [PMID 7937884, 8052639, 10666225].
- PLA2G4B controls production of 1-myristoyl-sn-glycero-3-phosphocholine, Lecithin, PC(14:0/20:4(5Z,8Z,11Z,14Z)), arachidonic acid.
- PRXL2B controls production of prostaglandin F2alpha [PMID 18006499, 20950588].
- PTGDS controls production of prostaglandin D2 [PMID 20667974].
- PTGES controls production of prostaglandin E2 [PMID 10922363, 12835322, 17369862, 18682561, 19428335, 20042640].
- PTGIS controls production of prostaglandin I2 [PMID 15115769, 17641676].
- Each of PTGS1, PTGS2 controls production of prostaglandin H2 [PMID 1380156, 4514999, 7947975, 9139685]; prostaglandin G2 [PMID 4521806, 4776443].
- TBXAS1 controls production of thromboxane A2 [PMID 7925341, 11465543].
- Each of 5-HPETE, 15(S)-HPETE, leukotriene A4 reacts with glutathione.
- dioxygen reacts with arachidonic acid.
- arachidonic acid reacts with 1-myristoyl-sn-glycero-3-phosphocholine.